11-cis retinol dehydrogenase (gene RDH5, UniProt Q27979, BMDBP00715)

Organism: Bos taurus
Type: enzyme
EC: 1.1.1.209, 1.1.1.315, 1.1.1.53
General function: Lipid transport and metabolism
Specific function: Stereospecific 11-cis retinol dehydrogenase, which catalyzes the final step in the biosynthesis of 11-cis retinaldehyde, the universal chromophore of visual pigments. Also able to oxidize 9-cis-retinol and 13-cis-retinol, but not all-trans-retinol. Active in the presence of NAD as cofactor but not in the presence of NADP.

Associated metabolites:
Vitamin A; Retinal; NADH

Pathways:
Cofactor metabolism; Retinol Metabolism (SMP0087260)